RUNX1 interacts with co-factors whose precise effect on RUNX1 targets is not known

Organism: Homo sapiens
Source: Reactome R-HSA-8939243

The transcriptional activity of the RUNX1:CBFB complex is regulated by interaction with co-factors and posttranslational modifications of RUNX1. Protein serine/threonine kinase HIPK2 can phosphorylate RUNX1 and affect transcriptional activity of the RUNX1:CBFB complex during hematopoiesis. Some CBFB mutations found in leukemia interfere with HIPK2-mediated phosphorylation of RUNX1. HIPK2 can simultaneously phosphorylate RUNX1 and EP300 (p300) bound to the RUNX1:CBFB1 complex (Aikawa et al. 2006, Wee et al. 2008).
The RUNX1:CBFB complex can associate with the polycomb repressor complex 1 (PRC1). PRC1 complexes are found at many RUNX1 target promoters and can act either as co-activators or co-repressors in the transactivation of RUNX1 targets (Yu et al. 2011).
RUNX1 recruits the SWI/SNF chromatin remodeling complex to many RUNX1 target promoters by directly interacting with several SWI/SNF subunits (Bakshi et al. 2010).
Other co-factors of the RUNX1:CBFB complex are annotated in the context of transcriptional regulation of specific genes.
References, PMID: 18695000, 16917507, 22325351, 20506188

Part of: Transcriptional regulation by RUNX1

Steps, following the curated links (steps without a link are placed after those that make their inputs):

Step 1. RUNX1:CBFB binds EP300
Inputs: RUNX1:CBFB + EP300
Outputs: RUNX1:CBFB:EP300
Takes place in: nucleoplasm
The complex of CBFB and RUNX1 can bind histone acetyltransferase EP300 (p300). Formation of this complex does not depend on HIPK2-mediated phosphorylation of RUNX1. Histone acetyltransferase activity of EP300 probably contributes to transcriptional activation of RUNX1:CBFB target genes (Aikawa et al. 2006, Wee et al. 2008).
Where:
  RUNX1:CBFB = complex of RUNX1, CBFB
  RUNX1:CBFB:EP300 = complex of RUNX1:CBFB, EP300
References, PMID: 18695000, 16917507
Follows, from another pathway: CBFB binds RUNX1 (in Regulation of RUNX1 Expression and Activity)
Followed by: step 2

Step 2. HIPK2 phosphorylates RUNX1 and EP300
Inputs: 5 ATP + RUNX1:CBFB:EP300
Outputs: 5 ADP + p-S249,S273,S276-RUNX1:CBFB:p-S,T-EP300
Takes place in: nucleoplasm
Catalyst: HIPK2, protein serine/threonine kinase activity (EC 2.7.11.-)
HIPK2 can simultaneously phosphorylate RUNX1 and EP300 (p300) histone acetyltransferase bound to the RUNX1:CBFB complex. RUNX1 is phosphorylated by HIPK2 at serine residues S249, S273, and S276. EP300 is phosphorylated by HIPK2 at multiple serine and threonine residues that have not been thoroughly identified. HIPK2-mediated phosphorylation contributed to the activation of histone acetyltransferase activity of EP300 at RUNX1 target promoters (Aikawa et al. 2006, Wee et al. 2008).
Where:
  p-S249,S273,S276-RUNX1:CBFB:p-S,T-EP300 = complex of p-S249,S273,S276-RUNX1:CBFB, p-S,T-EP300
  p-S249,S273,S276-RUNX1:CBFB = complex of p-S249,T273,S276-RUNX1, CBFB
  p-S249,T273,S276-RUNX1: with O-phospho-L-serine at 249, O-phospho-L-threonine at 273, O-phospho-L-serine at 276
  p-S,T-EP300: with O-phospho-L-serine, O-phospho-L-threonine
References, PMID: 18695000, 16917507

Step 3. RUNX1 binds the SWI/SNF complex
Inputs: SWI/SNF chromatin remodelling complex + RUNX1:CBFB
Outputs: RUNX1:CBFB:SWI/SNF
Takes place in: nucleoplasm
The RUNX1:CBFB complex can bind the SWI/SNF chromatin remodeling complex by directly interacting with at least three subunits of the SWI/SNF: BRG1 (SMARCA4), BAF155 (SMARCC1) and INI1 (SMARCB1). RUNX1 recruits the SWI/SNF complex to many of its target promoters, which is associated with changes in histone modifications at these promoters, but precise changes and their effect on gene expression have not been fully elucidated (Bakshi et al. 2010).
Where:
  SWI/SNF chromatin remodelling complex = complex of SWI/SNF additional components, SWI/SNF core components
  SWI/SNF additional components = any of ARID1A, ARID1B, ARID2, PBRM1, SMARCD1, SMARCD2, SMARCD3, SMARCE1, ACTL6A, ACTL6B
  SWI/SNF core components = complex of SMARCB1, SMARCC2, SMARCC1, SMARCA2,SMARCA4
  SMARCA2,SMARCA4 = any of SMARCA2, SMARCA4
  RUNX1:CBFB:SWI/SNF = complex of SWI/SNF chromatin remodelling complex, RUNX1:CBFB
References, PMID: 20506188
Follows, from another pathway: CBFB binds RUNX1 (in Regulation of RUNX1 Expression and Activity)

Step 4. HIPK2 phosphorylates RUNX1
Inputs: RUNX1:CBFB + 3 ATP
Outputs: 3 ADP + p-S249,S273,S276-RUNX1:CBFB
Takes place in: nucleoplasm
Catalyst: HIPK2, protein serine/threonine kinase activity (EC 2.7.11.-)
Protein serine/threonine kinase HIPK2 phosphorylates RUNX1 upon formation of the RUNX1:CBFB complex. Serine residues S249 and S273 and threonine residue S276 of RUNX1 are phosphorylated by HIPK2. HIPK2-mediated phosphorylation of RUNX1 is implicated as an important regulatory step in hematopoiesis and is disrupted by leukemogenic mutations in CBFB (Aikawa et al. 2006, Wee et al. 2008).
References, PMID: 18695000, 16917507
Follows, from another pathway: CBFB binds RUNX1 (in Regulation of RUNX1 Expression and Activity)

Step 5. RUNX1 binds PRC1 complexes
Inputs: (PRC1.4,PRC1.5) + RUNX1:CBFB
Outputs: RUNX1:CBFB:(PRC1.4,PRC1.5)
Takes place in: nucleoplasm
The RUNX1:CBFB complex associates with the polycomb repressor complex 1 (PRC1), including components of the PRC1.4 complex (the defining subunit being BMI1) and the PRC1.5 complex (the defining subunit being PCGF5). It is possible that the RUNX1:CBFB can also associate with other PRC1 complexes. PRC1 complexes are recruited to many RUNX1:CBFB target promoters and they either positively or negatively affect the transcription of RUNX1 target genes. The definitive composition of RUNX1:CBFB:PRC1 complexes at different RUNX1 target promoters has not been determined (Yu et al. 2011).
Where:
  (PRC1.4,PRC1.5) = any of PRC1.4, PRC1.5
  PRC1.4 = complex of RING1,RNF2, PHC1,PHC2,PHC3, CBX2,CBX4,CBX6,CBX8, BMI1, SCMH1-2
  RING1,RNF2 = any of RING1, RNF2
  PHC1,PHC2,PHC3 = any of PHC1, PHC2, PHC3
  CBX2,CBX4,CBX6,CBX8 = any of CBX2, CBX4, CBX6, CBX8
  PRC1.5 = complex of RING1,RNF2, PCGF5, RYBP,YAF2, AUTS2, Casein kinase II
  RYBP,YAF2 = any of RYBP, YAF2
  Casein kinase II = complex of CSN2KA dimer, 2 CSNK2B
  CSN2KA dimer = any of CSNK2A1 dimer, CSNK2A1:CSNK2A2, CSNK2A2 dimer
  CSNK2A1 dimer = complex of 2 CSNK2A1
  CSNK2A1:CSNK2A2 = complex of CSNK2A1, CSNK2A2
  CSNK2A2 dimer = complex of 2 CSNK2A2
  RUNX1:CBFB:(PRC1.4,PRC1.5) = complex of (PRC1.4,PRC1.5), RUNX1:CBFB
References, PMID: 22325351
Follows, from another pathway: CBFB binds RUNX1 (in Regulation of RUNX1 Expression and Activity)

Genes (37): ACTL6A, ACTL6B, ARID1A, ARID1B, ARID2, AUTS2, BMI1, CBFB, CBX2, CBX4, CBX6, CBX8, CSNK2A1, CSNK2A2, CSNK2B, EP300, HIPK2, PBRM1, PCGF5, PHC1, PHC2, PHC3, RING1, RNF2, RUNX1, RYBP, SCMH1, SMARCA2, SMARCA4, SMARCB1, SMARCC1, SMARCC2, SMARCD1, SMARCD2, SMARCD3, SMARCE1, YAF2